Ingenuity Pathway Analysis (IPA)-generated network of isobaric tag for relative and absolute quantitation (iTRAQ)-identified proteins and their interacting partners in Alzheimer's disease (AD) cerebellum (Cb)
Brain site-specific proteome changes in aging-related dementia. Arulmani Manavalan, et al. Exp Mol Med. 2013 Sep;45(9):e39. PMC3789264, F7

The Ingenuity Pathway Analysis (IPA)-generated network of isobaric tag for relative and absolute quantitation (iTRAQ)-identified proteins and their interacting partners in Alzheimer's disease (AD) cerebellum (Cb). The IPA construct networks based on the differentially regulated proteins and their potential link with other known proteins in human AD Cb. Solid and dashed connecting lines indicate the presence of direct and indirect interactions, respectively. Modulatory roles of proteins on the expression of other proteins are indicated by arrows.

Automatic matches of the figure's words to Homo sapiens gene names (unchecked): SPCS2, MATR3, DPYSL2, CCDC50, ACOT7, PLP1, TUBB, GAPDH, MBP, VIM, ZFYVE28, SCAMP3, PXK, CSRP1, SLC18A3, GSN, AHNAK
